Pathway figure: Rab11 activation by Ik2 kinase is required for dendrite pruning in Drosophila sensory neurons
Paper: Rab11 activation by Ik2 kinase is required for dendrite pruning in Drosophila sensory neurons. Tzu Lin, et al. PLoS Genet. 2020 Feb;16(2):e1008626. PMC7046344, F7
Automatic matches of the figure's words to Drosophila melanogaster gene names (unchecked): spn-F, Rab11, ee

Caption: We proposed Rab11 participates in at least two different mechanisms, Spn-F-dependent and -independent, in the dendrite pruning of Drosophila C4da neurons. The Spn-F-dependent mechanism is likely involved in Ik2/Spn-F signaling, which consists of Ik2 kinase activation, Spn-F phosphorylation and dynein-dependent Spn-F dispersion. Ik2/Spn-F complexes could promote Rab11 activation through an unknown GEF to promote pruning. Rab11 was previously found essential for Neuroglian degradation in dendrite pruning, and this could be one of the Spn-F-independent mechanisms of Rab11 to mediate pruning. Moreover, we suggested that there could be unidentified downstream targets other than Rab11 in Ik2/Spn-F pathway to regulate pruning. EE, early endosomes; RE, recycling endosomes; LE, late endosomes; MVB, multivesicular bodies.
